Relations of Homo sapiens VPREB3 in Comparative Toxicogenomics Database, through Pathway Commons
Gene-to-gene relations here were derived automatically, often by joining two papers through a shared chemical. They need not mean that one gene acts on the other.

VPREB3 is affected by 2-palmitoylglycerol [PMID 37199045]; 5-fluorouracil [PMID 16584549]; CGP 52608 [PMID 28238834]; Delta(9)-tetrahydrocannabinol [PMID 32103029]; Licochalcone B [PMID 33647349]; aflatoxin B1 [PMID 27153756]; atrazine [PMID 22378314]; benzo[a]pyrene [PMID 20106945, 22228805, 32234424]; malathion [PMID 32069766]; pentanal [PMID 26079696]; propanal [PMID 26079696]; sunitinib [PMID 31533062].
VPREB3 is in a complex with RORA.